MNXR194599: reaction in the MetaNetX namespace

Reaction: 2',3'-cGAMP [side 1] = 2',3'-cGAMP [side 2]
Mass and charge balanced. Transport between compartments.
Compounds:
- 2',3'-cGAMP (MNXM1100360; chebi:143093), C20H22N10O13P2, charge -2, SMILES NC1=NC2=C(N=CN2[C@@H]2O[C@@H]3COP(=O)([O-])O[C@H]4[C@@H](O)[C@H](N5C=NC6=C(N)N=CN=C65)O[C@@H]4COP(=O)([O-])O[C@@H]2[C@@H]3O)C(=O)N1

The same reaction in each source database:
- Rhea 66320: 2',3'-cGAMP(out) = 2',3'-cGAMP(in)
